A compound

## Properties
- Formula: C24H42O21
- Exact mass: 666.2219
- Mol weight: 666.58

## Reactions
- this compound + H2O <=> Cellotriose + D-Glucose (R03801, EC 3.2.1.74)
- Cellopentaose + H2O <=> this compound + D-Glucose (R03802, EC 3.2.1.74)

The compound described above: Cellotetraose
KEGG compound C02013

## Comment
- Same as: G00459

## Cross-references
- CAS: 38819-01-1
- PubChem: 5109
- PDB-CCD: 4GC[PDBj] CTT[PDBj]
- NIKKAJI: J710.140F
